LPS lipid A biosynthesis in Trichodesmium erythraeum (strain IMS101)

Class: Bacterial outer membrane biogenesis

Member: Bifunctional protein GlmU, gene glmU (Tery_0560), UniProt Q118R6, EC 2.7.7.23, 2.3.1.157
  alpha-D-glucosamine 1-phosphate + acetyl-CoA = N-acetyl-alpha-D-glucosamine 1-phosphate + CoA + H(+) [RHEA:13725]
  N-acetyl-alpha-D-glucosamine 1-phosphate + UTP + H(+) = UDP-N-acetyl-alpha-D-glucosamine + diphosphate [RHEA:13509]
  Cofactors: Mg(2+)
  Location: Cytoplasm
  Evidence for the pathway: by sequence model
Member: UDP-3-O-acylglucosamine N-acyltransferase, gene lpxD (Tery_4825), UniProt Q10VF5, EC 2.3.1.191
  a UDP-3-O-[(3R)-3-hydroxyacyl]-alpha-D-glucosamine + a (3R)-hydroxyacyl-[ACP] = a UDP-2-N,3-O-bis[(3R)-3-hydroxyacyl]-alpha-D-glucosamine + holo-[ACP] + H(+) [RHEA:53836]
  Evidence for the pathway: by sequence model
